Text mining of the figure suggests these Homo sapiens genes: EGFR, FGFR4, MTOR
Text mining of the figure suggests these Mus musculus genes: Egfr, Fgfr4, Mtor

Caption: Proposed model for the underlying mechanism of lenvatinib in overcoming sorafenib resistance. Overexpression of EGFR leads to the activation of ERK and Akt signaling to induce sorafenib resistance and promote sorafenib-resistant cell proliferation. The underlying advantage of lenvatinib is the inhibition of FGFR4 compared with sorafenib. Huh-7SR and Hep-3BSR cells have high FGFR4 expression and the FGFR4-ERK signaling pathway is the major pathway to overcome increased EGFR-induced ERK activation. Compared with Huh-7SR cells, Hep-3BSR cells showed poor autophagic responsiveness to lenvatinib, which may contribute to their partial cross-resistance to lenvatinib.
Paper: Evaluating the Effect of Lenvatinib on Sorafenib-Resistant Hepatocellular Carcinoma Cells. Tingting Shi, et al. Int J Mol Sci. 2021 Dec;22(23):13071. PMC8657692, F9
Pathway figure: Evaluating the Effect of Lenvatinib on Sorafenib-Resistant Hepatocellular Carcinoma Cells
